Mir30c-2 (MGI:MGI:3619048)
GO-CAM causal activity model. Organism: Mus musculus.

Annotated activities:
- Mir30c-2 acts causally upstream of or within cellular response to lipopolysaccharide [direct assay: PMID 18762567]
- Mir30c-2 acts causally upstream of or within response to bacterium [expression pattern: PMID 24205035]
- Mir30c-2 acts causally upstream of or within long-term synaptic potentiation [expression pattern: PMID 25858512]
- Mir30c-2 acts causally upstream of or within negative regulation of gene expression [direct assay: PMID 21628588]
- Mir30c-2 acts causally upstream of or within negative regulation of osteoblast differentiation [direct assay: PMID 21628588]
Other statements:
- Mir30c-2 (part of RISC complex) [direct assay: PMID 23185045]